(Glc)6
KEGG glycan G06494

Properties
Mass: 990.9
Composition: (Glc)6

Cross-references
CCSD
GlyTouCan: G13923FW
JCGGDB: JCGG-STR012510
